HAUS6 (HAUS augmin-like complex, subunit 6)
Signalling relations curated in SPIKE. Organism: Homo sapiens.

- Upstream: MYC activates (+) HAUS6 by transcription regulation. MYC putative target genes [Zeller 2006, PMID 17093053]